Text mining of the figure suggests these Homo sapiens genes: MTOR, EIF4E, RHEB, TSC2, GRB2, TLR2, TLR4, RAC1, SYK, BCR, CD19, RBL2, PTEN, BAD, RXRA, MYB, MDM2

Caption: KEGG website to retrieve a map of the key pathways of CE action in ovarian cancer. PI3K/AKT signaling pathway, core targets are marked in red
Paper: Network pharmacology combined with molecular docking and experimental validation of the mechanism of action of columbianetin acetate in the treatment of ovarian cancer. Mengling Hu, et al. Front Oncol. 2025;15(NA). PMC11894577, F8
Pathway figure: KEGG website to retrieve a map of the key pathways of CE action in ovarian cancer
